Alteplase (USP/INN)
KEGG drug D02837
Also called: Alteplase (genetical recombination) (JAN); Activase (TN); Cathflo activase (TN)

## Properties
* Formula: C2569H3894N746O781S40
* Exact mass: 58969.6750
* Mol weight: 59007.63
* Type: Peptide
* Sequence: SYQVICRDEK TQMIYQQHQS WLRPVLRSNR VEYCWCNSGR AQCHSVPVKS CSEPRCFNGG TCQQALYFSD FVCQCPEGFA GKCCEIDTRA TCYEDQGISY RGTWSTAESG AECTNWNSSA LAQKPYSGRR PDAIRLGLGN HNYCRNPDRD SKPWCYVFKA GKYSSEFCST PACSEGNSDC YFGNGSAYRG THSLTESGAS CLPWNSMILI GKVYTAQNPS AQALGLGKHN YCRNPDGDAK PWCHVLKNRR LTWEYCDVPS CSTCGLRQYS QPQFRIKGGL FADIASHPWQ AAIFAKHRRS PGERFLCGGI LISSCWILSA AHCFQERFPP HHLTVILGRT YRVVPGEEEQ KFEVEKYIVH KEFDDDTYDN DIALLQLKSD SSRCAQESSV VRTVCLPPAD LQLPDWTECE LSGYGKHEAL SPFYSERLKE AHVRLYPSSR CTSQHLLNRT VTDNMLCAGD TRSGGPQANL HDACQGDSGG PLVCLNDGRM TLVGIISWGL GCGQKDVPGV YTKVTNYLDW IRDNMRP (Disulfide bridge: 6-36, 34-43, 51-62, 56-73, 75-84, 92-173, 113-155, 144-168, 180-261, 201-243, 232-256, 264-395, 307-323, 315-384, 409-484, 441-457, 474-502)

## Efficacy
* Thrombolytic, Tissue plasminogen activator (t-PA)

## Class
* Blood modifier agent
* DG01950  Antithrombotic agent
* DG01707  Fibrinolytic
* DG01664  Tissue plasminogen activator (t-PA)

## Classification
* Anatomical Therapeutic Chemical (ATC) classification > B BLOOD AND BLOOD FORMING ORGANS > B01 ANTITHROMBOTIC AGENTS > B01A ANTITHROMBOTIC AGENTS > B01AD Enzymes > B01AD02 Alteplase
* Anatomical Therapeutic Chemical (ATC) classification > S SENSORY ORGANS > S01 OPHTHALMOLOGICALS > S01X OTHER OPHTHALMOLOGICALS > S01XA Other ophthalmologicals > S01XA13 Alteplase
* Therapeutic category of drugs in Japan > 3  Agents affecting metabolism > 39  Other agents affecting metabolism > 395  Enzyme preparations > 3959  Others
* Drug groups > Blood modifier agent > DG01950  Antithrombotic agent > DG01707  Fibrinolytic > DG01664  Tissue plasminogen activator (t-PA)

## Comment
* recombinant tissue plasminogen activator (rt-PA) [EC:3.4.21.68]
* Therapeutic category: 3959
* ATC code: B01AD02 S01XA13
* Product: D02837<JP/US>

## Cross-references
* CAS: 105857-23-6
* PubChem: 17396994
* J-GLOBAL: J2.287.934K
